Relations of Homo sapiens (S)-methylmalonyl-CoA(5-) in Recon X, through Pathway Commons
The pairs below are inferred automatically from reactions and complexes. Any citations are for those, not for the pair itself.

(S)-methylmalonyl-CoA(5-) is produced from (R)-methylmalonyl-CoA(5-) [PMID 11481338]; coenzyme A(4-) [PMID 3071714, 6885824]; hydrogencarbonate [PMID 3460076, 8188292]; methylmalonic acid [PMID 3071714, 6885824]; propionyl-CoA(4-) [PMID 3460076, 8188292].
(S)-methylmalonyl-CoA(5-) is used to produce (R)-methylmalonyl-CoA(5-) [PMID 11481338]; coenzyme A(4-) [PMID 3071714, 6885824]; methylmalonic acid [PMID 3071714, 6885824]; propionyl-CoA(4-) [PMID 12123667, 12955715].